Reaction: Prostaglandin PGE2 3-glyceryl ester (MNXM168924) + H2O (WATER) = H(+) (MNXM1) + prostaglandin E2 (MNXM661) + glycerol (MNXM89612)
Mass and charge balanced.
Compounds:
- Prostaglandin PGE2 3-glyceryl ester (MNXM168924; biggM:CE5727), C23H38O7, charge 0, SMILES CCCCC[C@H](O)/C=C/[C@@H]1[C@H](O)CC(=O)[C@H]1CC=CCCCC(=O)OC[C@H](O)CO
- H2O (WATER; mnx:WATER), H2O, charge 0, SMILES [H]O[H]
- H(+) (MNXM1; mnx:PROTON), H, charge 1, SMILES [H+]
- prostaglandin E2 (MNXM661; chebi:606564), C20H31O5, charge -1, SMILES CCCCC[C@H](O)/C=C/[C@H]1[C@H](O)CC(=O)[C@@H]1C/C=C\CCCC(=O)[O-]
- glycerol (MNXM89612; chebi:17754), C3H8O3, charge 0, SMILES OCC(O)CO

The same reaction in each source database:
- BiGG: Glycerol + H+ + Prostaglandin E2 = H2O H2O + Prostaglandin PGE2 3-glyceryl ester
- VMH: Water + Prostaglandin PGE2 3-glyceryl ester => h + prostaglandin E2(1-) + Glycerol

Names: RE2068

Source identifiers: BiGG RE2068C, VMH RE2068C
MetaNetX MNXR103602
